corosolic acid
Homo sapiens, Comparative Toxicogenomics Database, MeSH C113861

Corosolic acid results in increased expression of mRNA:
- A2M, ACTN1, ADGRG1, AFP, AGRN, AHSG, AKAP8, ALB, ALG3, ANK1, ANKLE2, ANKRD22, APOA1, APOC3, APOE, APOM, APP, ASNS, ATP6AP2, B4GALT5, BORCS6, BRD9, C3, C4A, C4BPA, C5, C6orf120, C7, CAP2, CCDC175, CCDC88A, CCDC97, CCPG1, CDK16, CDK8, CEBPB, CEP192, CHMP7, CLDN1, CLEC3B, CLSTN1, COL1A1, COL6A1, COL6A3, COMP, CPNE2, CRTC1, CST1, CST3, CST6, CTSL, CXCL1, CYB5B, DENND4C, DHCR24, DHPS, DHRS3, DMAP1, DNAL1, DOCK6, EFEMP1, EIF4A2, ERO1B, EXTL3, F2, FAM168B, FBLN1, FBXW9, FPGT-TNNI3K, FRY, FUNDC2, GABARAPL2, GATA3, GDE1, GDF15, GPT2, GRIA1, GSN, HBA2, HBB, HCAR3, HEATR5A, HERPUD1, HINT3, HLA-C, HLA-E, HMOX1, HNRNPCL1, HOXC4, HS3ST1, HSPA13, HSPA1B, HSPB8, HSPG2, HTRA1, HTT, ICAM1, IFT46, IGFBP6, IGLV2-11, INPPL1, ISOC2, ITM2B, JUND, KCTD11, KNG1, KRT76, LCN2, LDLR, LGALSL, LIPE, LSR, LTF, LUM, LZTFL1, MAN2A1, MED18, MGP, MMP1, MMP13, MMP2, MR1, MSL1, MSMO1, MT1E, NBR1, NCAM1, NCOA4, NTPCR, OLFML3, PADI1, PATJ, PBXIP1, PCLO, PCSK1N, PLAT, PLAU, PLAUR, PLEKHB2, PLG, PNPLA2, POSTN, PRELID3B, PSD4, PSPH, PTGS2, PTX3, PYGM, QSOX1, RABAC1 (PMID 37939859)
- RBP4, RHBDD2, RHOB, RHOBTB3, RIOK1, RIOK3, RND3, RNF149, RNF223, ROGDI, RREB1, SARAF, SBF1, SCARB2, SCD, SDCBP2, SEMA3A, SERINC1, SERPINE1, SERPINF1, SH3BP5L, SLC1A5, SLC38A1, SLC38A2, SLC7A11, SLPI, SMG9, SNRPF, SOD2, SPINT2, SQLE, SQSTM1, STK17A, STON2, STX3, STX6, SURF2, TAX1BP1, TF, TIMP3, TINAGL1, TLCD1, TMEM141, TMOD2, TNFRSF10B, TNFRSF12A, TNIP1, CNOT12, TPRG1L, TPRN, TRAPPC13, TRAPPC2, TRIM65, TRUB1, TSKU, TTC13, TTC9, TYK2, UBB, ULK3, USP13, USP33, VGLL1, VTN, ZC3H7B, ZNF217 (PMID 37939859)
- BAX, NFKBIA (PMID 28506699)

Corosolic acid results in decreased expression of mRNA:
- AFG3L2, AIFM1, ANKRD52, ANLN, AP1M2, APOL3, ATP5F1A, ATP5F1D, ATP5F1E, ATP5IF1, ATP5MK, ATP5MF-PTCD1, ATP5PD, ATP5PF, ATP5PO, ATPAF2, AURKA, AURKB, BAX, BCKDHB, BUD23, C1QBP, CAV1, CCNA2, CCNB1, CDC20, CDC42EP3, CDR2, CENPQ, CHAF1B, CHEK1, CISD1, CKS1B, CLEC2B, COA3, COA7, COX15, COX4I1, COX6B1, COX6C, COX7A2, COX7B, COXFA4, CRIPT, CYC1, CYCS, DAP3, DNAJB1, DNAJC19, DNAJC7, EDARADD, EIF4H, EPN3, TIMCC, FAM162A, FANCI, GATD1, GBP4, GDAP1, GLS, GLUL, HADH, HADHA, IDH2, KIF11, KIF22, KIF4A, LRPPRC, LY6D, MDP1, MINK1, MIPEP, MPC2, MRPL16, MRPL19, MRPL20, MRPL24, MRPL34, MRPL37, MRPL38, MRPL41, MRPL47, MRPL53, MRPL57, MRPS11, MRPS33, MRPS34, MRPS6, MRRF, MT2A, MTARC2, MTCH1, MTCH2, MTFR1, MTG2, MTHFR, NDUFA2, NDUFA3, NDUFA5, NDUFA8, NDUFAB1, NDUFB1, NDUFB10, NDUFB3, NDUFB5, NDUFB7, NDUFC1, NDUFC2, NDUFS3, NDUFS4, NDUFS6, NDUFS7, NDUFV3, NFU1, NSD3, OCIAD1, OPA3, OXA1L, PIGBOS1, PIGU, PLIN4, PLK1, PMPCB, POLR2K, PPIF, PRIM1, PRORP, RAVER2, RIF1, RNF167, RPL24, RPL34, RPL4, RPS6, RRM1, RRM2, RTN4, RTN4IP1, SDHAF3, SDHC, SGTA, SLBP, SLC25A11, SLC25A3, SLC25A5, SLC35A4, SPA17, SPART, SPC25, SSBP1 (PMID 37939859)
- STX8, SUDS3, TACC3, TBPL1, FASTKD4, TFAM, THAP11, TIMM13, TIPIN, TK1, TMBIM6, TMEM11, TMT1A, TNS4, TOMM5, TOMM6, TOP2A, TPX2, TRIAP1, TRIP11, TXN2, TYMS, UBE2C, UBE2T, UNG, UQCC1, UQCRB, UQCRFS1, WDR76, ZNF460 (PMID 37939859)
- BCL2, CASP3, DIABLO, FAS, RELA (PMID 28506699)
- MMP2 (PMID 37860891)

Corosolic acid results in decreased expression of protein:
- ANLN, AURKB, CCNA2, CDC20, CHEK1, KIF11, KIF22, KIF4A, RRM1, RRM2, TIPIN, TOP2A, TPX2, TYMS (PMID 37939859)
- BCL2, DIABLO, FAS (PMID 28506699)
- MMP2, MMP9 (PMID 37860891)

Corosolic acid results in increased expression of protein:
- HERPUD1, NBR1, PTGS2, SLC7A11, SOD2, SQSTM1, TAX1BP1, UBB (PMID 37939859)
- BAX, BIRC5 (PMID 28506699)

Corosolic acid results in increased phosphorylation of protein:
- MAPK1, MAPK3 (PMID 37860891)

Corosolic acid results in increased cleavage of protein:
- CASP3 (PMID 28506699)

Corosolic acid results in increased degradation of protein:
- CTNNB1 (PMID 24566423)

Interactions in context:
- corosolic acid binds to and results in decreased expression of MMP9 protein (PMID 37860891)
- corosolic acid results in increased expression of and results in decreased phosphorylation of NFKBIA protein (PMID 28506699)
- corosolic acid results in decreased expression of and affects the localization of RELA protein (PMID 28506699)

Effects on cell and tissue processes:
- corosolic acid results in increased apoptotic process, in Stomach, Cell Line, Tumor (PMID 28506699)
- corosolic acid results in increased negative regulation of cell migration, in Kidney, Epithelial Cells, Cell Line, Tumor (PMID 37860891)
- MMP2 protein promotes the reaction [corosolic acid results in increased negative regulation of cell migration], in Kidney, Epithelial Cells, Cell Line, Tumor (PMID 37860891)
- corosolic acid results in increased negative regulation of cell population proliferation, in Cell Line, Tumor (PMID 24566423)
- corosolic acid results in increased negative regulation of cell population proliferation, in Urinary Bladder, Epithelial Cells, Cell Line, Tumor (PMID 37939859)
- corosolic acid results in increased negative regulation of DNA replication, in Urinary Bladder, Epithelial Cells, Cell Line, Tumor (PMID 37939859)
- corosolic acid results in increased negative regulation of mitotic cell cycle, in Stomach, Cell Line, Tumor (PMID 28506699)
- corosolic acid results in increased negative regulation of Wnt signaling pathway, in Cell Line, Tumor (PMID 24566423)
- corosolic acid results in decreased NF-kappaB binding, in Stomach, Cell Line, Tumor (PMID 28506699)
- corosolic acid results in increased positive regulation of autophagy, in Urinary Bladder, Epithelial Cells, Cell Line, Tumor (PMID 37939859)
- corosolic acid results in increased positive regulation of cell death, in Urinary Bladder, Epithelial Cells, Cell Line, Tumor (PMID 37939859)
- corosolic acid results in increased positive regulation of ERK1 and ERK2 cascade, in Kidney, Epithelial Cells, Cell Line, Tumor (PMID 37860891)
- corosolic acid results in increased positive regulation of mitophagy, in Urinary Bladder, Epithelial Cells, Cell Line, Tumor (PMID 37939859)
- corosolic acid affects regulation of cell cycle, in Urinary Bladder, Epithelial Cells, Cell Line, Tumor (PMID 37939859)
